Isoproturon degradation pathway (EAWAG Biocatalysis/Biodegradation Database)

The phenylurea herbicide isoproturon (IPU) is used against annual grasses and broad-leaved weeds in cereal production across Europe, resulting in both surface water and ground water pollution (Sorensen et al., 2001). Isoproturon in soil is degraded, producing carbon dioxide and degradation products (Perrin-Gainer et al., 2001). The major biodegradation pathway of isoproturon is isoproturon -> mono-demethyl-isoproturon -> hydroxy-monodemethyl-isoproturon -> 4'-(2-hydroxyisopropylphenyl)urea -> 4'-(2-hydroxyisopropylphenyl)aniline. Other minor pathways exist. Through one of these, 4,4'-diisopropylazobenzene can accumulate in soil (Perrin-Ganier et al., 2001).
Attempts to isolate microorganisms which metabolize isoproturon have often failed. Recently, Sphingomnas sp. strain SRS2 was found to mineralize isoproturon. Sphingomnas sp. strain SRS2 is auxotrophic; it requires strain SRS1 to supply amino acids needed for the pathway (Sorensen et al., 2002).
Organisms known to start this pathway: Sphingomonas sp. SRS2.

Reactions in order from the starting compound:
1. isoproturon dimethylaminedehydrogenase (EC 1.5.99.-): Isoproturon (CC(C)c1ccc(NC(=O)N(C)C)cc1) + H2O => Formaldehyde (C=O) + Monodemethylisoproturon (CNC(=O)Nc1ccc(cc1)C(C)C) + 2H+ + 2e-; rule bt0243: N,N-disubstituted Urea derivative to N-substituted Urea derivative + Aldehyde or Ketone; reference: Perrin-Ganier C, Schiavon F, Morel JL, Schiavon M. Chemosphere (2001) 44(4): 887-92.
2. monodemethylisoproturon dehydrogenase (EC 1.14.-.-): Monodemethylisoproturon (CNC(=O)Nc1ccc(cc1)C(C)C) + O2 + 2H+ + 2e- => Hydroxymonodemethylisoproturon (CNC(=O)Nc1ccc(cc1)C(C)(C)O) + H2O; rule bt0241: tertiary Aliphatic to tertiary Alcohol; reference: Perrin-Ganier C, Schiavon F, Morel JL, Schiavon M. Chemosphere (2001) 44(4): 887-92.
3. monodemethylisoproturon dimethylaminedehydrogenase (EC 1.5.99.-): Monodemethylisoproturon (CNC(=O)Nc1ccc(cc1)C(C)C) + H2O => Formaldehyde (C=O) + Didemethylisoproturon (CC(C)c1ccc(NC(N)=O)cc1) + 2H+ + 2e-; rule bt0243: N,N-disubstituted Urea derivative to N-substituted Urea derivative + Aldehyde or Ketone; reference: Perrin-Ganier C, Schiavon F, Morel JL, Schiavon M. Chemosphere (2001) 44(4): 887-92.
4. hydroxymonomethylisoproturon dimethylaminedehydrogenase (EC 1.5.99.-): Hydroxymonodemethylisoproturon (CNC(=O)Nc1ccc(cc1)C(C)(C)O) + H2O => 4'-(2-Hydroxyisopropyl)phenylurea (CC(C)(O)c1ccc(NC(N)=O)cc1) + Formaldehyde (C=O) + 2H+ + 2e-; rule bt0243: N,N-disubstituted Urea derivative to N-substituted Urea derivative + Aldehyde or Ketone; reference: Perrin-Ganier C, Schiavon F, Morel JL, Schiavon M. Chemosphere (2001) 44(4): 887-92.
5. didemethylisoproturon amidohydrolase (EC 3.5.1.-): Didemethylisoproturon (CC(C)c1ccc(NC(N)=O)cc1) + H2O => 4-Isopropylaniline (CC(C)c1ccc(N)cc1) + Carbamate (NC([O-])=O); rule bt0068: N-substituted Urea derivative to Carbamate + primary Amine; reference: Perrin-Ganier C, Schiavon F, Morel JL, Schiavon M. Chemosphere (2001) 44(4): 887-92.
6. didemethylisoproturon dehydrogenase (EC 1.14.-.-): Didemethylisoproturon (CC(C)c1ccc(NC(N)=O)cc1) + O2 + 2H+ + 2e- => 4'-(2-Hydroxyisopropyl)phenylurea (CC(C)(O)c1ccc(NC(N)=O)cc1) + H2O; rule bt0241: tertiary Aliphatic to tertiary Alcohol; reference: Perrin-Ganier C, Schiavon F, Morel JL, Schiavon M. Chemosphere (2001) 44(4): 887-92.
7. 4'-(2-hydroxyisopropyl)phenylurea amidohydrolase (EC 3.5.1.-): 4'-(2-Hydroxyisopropyl)phenylurea (CC(C)(O)c1ccc(NC(N)=O)cc1) + H2O => 4'-(2-Hydroxyisopropyl)phenylaniline (CC(C)(O)c1ccc(N)cc1) + Carbamate (NC([O-])=O); rule bt0068: N-substituted Urea derivative to Carbamate + primary Amine; reference: Perrin-Ganier C, Schiavon F, Morel JL, Schiavon M. Chemosphere (2001) 44(4): 887-92.
8. no enzyme named: 4-Isopropylaniline (CC(C)c1ccc(N)cc1) => 4,4'-Diisopropylazobenzene (CC(C)c1ccc(cc1)N=Nc1ccc(cc1)C(C)C) + 4H+ + 4e-; reference: Perrin-Ganier C, Schiavon F, Morel JL, Schiavon M. Chemosphere (2001) 44(4): 887-92.
9. 4-isopropylaniline dehydrogenase (EC 1.14.-.-): 4-Isopropylaniline (CC(C)c1ccc(N)cc1) + O2 + 2H+ + 2e- => 4'-(2-Hydroxyisopropyl)phenylaniline (CC(C)(O)c1ccc(N)cc1) + H2O; rule bt0241: tertiary Aliphatic to tertiary Alcohol; reference: Perrin-Ganier C, Schiavon F, Morel JL, Schiavon M. Chemosphere (2001) 44(4): 887-92.
10. no enzyme named: 4'-(2-Hydroxyisopropyl)phenylaniline (CC(C)(O)c1ccc(N)cc1) => Carbon Dioxide (O=C=O); reference: Perrin-Ganier C, Schiavon F, Morel JL, Schiavon M. Chemosphere (2001) 44(4): 887-92.

Text map:
                                      Isoproturon
                               Sphingomnas sp. strain SRS2
                                           |
                                           | isoproturon
                                           | dimethylamine-
                                           | dehydrogenase
                                           |
                                           v
                                Monodemethylisoproturon
                                           |
                                           |
                                           |
                          +----------------+-----------------+
                          |                                  |
            monodemethyl- |                    monodemethyl- |
              isoproturon |                      isoproturon |
           dimethylamine- |                    dehydrogenase |
            dehydrogenase |                                  |
                          |                                  |
                          |                                  |
                          v                                  v
                Didemethylisoproturon          Hydroxymonodemethylisoproturon
                          |  |                               |
              didemethyl- |  |                  hydroxymono- |
              isoproturon |  |                       methyl- |
                   amido- |  |                   isoproturon |
                hydrolase |  |                dimethylamine- |
                          |  |                 dehydrogenase |
                          |  |                               |
                          |  +-----------------------+       |
                          |                          |       |
                          |              didemethyl- |       |
                          |              isoproturon |       |
                          |            dehydrogenase |       |
                          |                          |       |
                          v                          v       v
                 4-Isopropylaniline          4'-(2-Hydroxyisopropyl)phenylurea
                          |  |                               |
                          |  |                4'-(2-hydroxy- |
                          |  |             isopropyl)phenyl- |
                          |  |                   urea amido- |
                          |  |                     hydrolase |
                        A |  |                               |
                          |  |                               |
                          |  +-----------------------+       |
                          |                          |       |
                          |              4-isoproyl- |       |
                          |                  aniline |       |
                          |            dehydrogenase |       |
                          |                          |       |
                          v                          v       v
             4,4'-Diisopropylazobenzene        4'-(2-Hydroxyisopropyl)phenylaniline
                                                             |
                                                             |
                                                             | B
                                                             v
                                                             |
                                                             |
                                                             v
                                                      Carbon dioxide